# dTDP-4-deoxy-4-thio-alpha-D-digitoxose
KEGG compound C21349

## Properties
Formula: C16H26N2O13P2S
Exact mass: 548.0631
Mol weight: 548.40

## Reactions
dTDP-4-deoxy-4-thio-alpha-D-digitoxose + Calicheamicin T0 <=> dTDP + 4-Deoxy-4-thio-alpha-D-digitoxosyl-calicheamicin T0 (R11418, EC 2.4.1.-)
dTDP-4-oxo-2,6-dideoxy-D-allose <=> dTDP-4-deoxy-4-thio-alpha-D-digitoxose (R11470)

## Pathways
Polyketide sugar unit biosynthesis (map00523)
Biosynthesis of enediyne antibiotics (map01059)
Biosynthesis of secondary metabolites (map01110)

## Cross-references
PubChem: 319902588
